Homoeriodictyol chalcone (cpd15111) in ModelSEED biochemistry

formula C16H14O6, charge 0, mass 302.0; SMILES COc1cc(/C=C/C(=O)c2c(O)cc(O)cc2O)ccc1O; InChIKey WQWVIIRCVOZVPN-HWKANZROSA-N

KEGG C16405

Formed in:
- 3 H+ + 3 Malonyl-CoA + Feruloyl-CoA => 4 CoA + 3 CO2 + Homoeriodictyol chalcone (rxn07779, EC 2.3.1.74)
- 49 H+ + 29 Malonyl-CoA + 27 Feruloyl-CoA <=> 56 CoA + 21 CO2 + 21 Homoeriodictyol chalcone (rxn31542)
Consumed in:
- Homoeriodictyol chalcone => Homoeriodictyol (rxn07782)
- Homoeriodictyol chalcone => Eriodictyol chalcone (rxn07821)